ZNF135 (zinc finger protein 135)
Homo sapiens, CollecTRI2

Regulator class: DNA-binding transcription factor
Content: signed links from curated resources and from text mining of abstracts (ExTRI2); counts in brackets are statements of an increase or a decrease

Repressed targets (1):
- GOLGA2 (golgin A2): ExTRI2; PMID 37710398

Targets with no sign in the literature, given a positive sign by the database's default rules (2):
- CDKN2A (cyclin dependent kinase inhibitor 2A): HTRI; PMID 19340300
- KCNJ11 (potassium inwardly rectifying channel subfamily J member 11): ExTRI2; PMID 32203961
